ptger2a (ZFIN:ZDB-GENE-040426-1321)
Organism: Danio rerio
Type: Gene Ontology causal activity model

Annotated activities:
- ptger2a acts causally upstream of or within embryonic liver development [PMID 24530296]
- ptger2a acts causally upstream of or within exocrine pancreas development [PMID 24530296]
- ptger2a has prostaglandin E receptor activity [PMID 23770421]